MNXR171025: reaction in the MetaNetX namespace

Reaction: reduced [NADPH--hemoprotein reductase] + 8beta-hydroxygermacra-1(10),4,11(13)-trien-12-oate + O2 = oxidized [NADPH--hemoprotein reductase] + 6alpha,8beta-hydroxygermacra-1(10),4,11(13)-trien-12-oate + H2O
Not balanced or not checked.
Compounds:
- reduced [NADPH--hemoprotein reductase] (MNXM1090405; rheaG:11964)
- 8beta-hydroxygermacra-1(10),4,11(13)-trien-12-oate (MNXM147885; chebi:142464), C15H21O3, charge -1, SMILES C=C(C(=O)[O-])[C@H]1C/C=C(\C)CC/C=C(\C)C[C@H]1O
- O2 (MNXM735438; chebi:15379), O2, charge 0, SMILES O=O
- oxidized [NADPH--hemoprotein reductase] (MNXM1090406; rheaG:11965)
- 6alpha,8beta-hydroxygermacra-1(10),4,11(13)-trien-12-oate (MNXM746733; chebi:142466), C15H21O4, charge -1, SMILES C=C(C(=O)[O-])[C@H]1[C@H](O)/C=C(\C)CC/C=C(\C)C[C@H]1O
- H2O (WATER; mnx:WATER), H2O, charge 0, SMILES [H]O[H]

The same reaction in each source database:
- Rhea 58016: 8beta-hydroxygermacra-1(10),4,11(13)-trien-12-oate + reduced [NADPH--hemoprotein reductase] + O2 = 6alpha,8beta-hydroxygermacra-1(10),4,11(13)-trien-12-oate + oxidized [NADPH--hemoprotein reductase] + H2O + H(+)
